Regulon: WRKY11 regulon
Species: Arabidopsis thaliana
Database: ATRM (Arabidopsis Transcriptional Regulatory Map)
Regulator gene: AT4G31550, WRKY DNA-binding protein 11

Activated targets (3):
- LOX2 (AT3G45140), lipoxygenase 2: PMID 17114354
- WRKY11 (AT4G31550), WRKY DNA-binding protein 11: PMID 17114354
- AOS (AT5G42650), allene oxide synthase: PMID 17114354

Repressed targets (3):
- WRKY17 (AT2G24570), WRKY DNA-binding protein 17: PMID 17114354
- WRKY54 (AT2G40750), WRKY DNA-binding protein 54: PMID 17114354
- WRKY70 (AT3G56400), WRKY DNA-binding protein 70: PMID 17114354
